# HRAS-overexpression to ERK signaling pathway
KEGG network element N00077, Homo sapiens
Type: Variant

Definition
HRAS* -> RAF -> MEK -> ERK -> MSK1 -> MYC

Steps
1. HRAS* activates RAF (ARAF, BRAF, RAF1).
2. RAF activates MEK (MAP2K1, MAP2K2).
3. MEK activates ERK (MAPK1, MAPK3).
4. ERK activates MSK1 (RPS6KA5).
5. MSK1 activates MYC.

Variants
3265v1 (HRAS*)  HRAS overexpression

Genes
HRAS; HRas proto-oncogene, GTPase (GeneID 3265)
ARAF; A-Raf proto-oncogene, serine/threonine kinase (GeneID 369)
BRAF; B-Raf proto-oncogene, serine/threonine kinase (GeneID 673)
RAF1; Raf-1 proto-oncogene, serine/threonine kinase (GeneID 5894)
MAP2K1; mitogen-activated protein kinase kinase 1 (GeneID 5604)
MAP2K2; mitogen-activated protein kinase kinase 2 (GeneID 5605)
MAPK1; mitogen-activated protein kinase 1 (GeneID 5594)
MAPK3; mitogen-activated protein kinase 3 (GeneID 5595)
RPS6KA5; ribosomal protein S6 kinase A5 (GeneID 9252)
MYC; MYC proto-oncogene, bHLH transcription factor (GeneID 4609)

Network maps
Bladder cancer (nt06265)
ERK signaling (cancer) (nt06210)

Pathways
Bladder cancer (hsa05219)

Diseases
Bladder cancer (H00022)

References
Mitra AP et al. Molecular pathways in invasive bladder cancer: new insights into mechanisms, progression, and target identification. J Clin Oncol 24:5552-64 (2006) doi:10.1200/JCO.2006.08.2073
Wolff EM et al. Mechanisms of Disease: genetic and epigenetic alterations that drive bladder cancer. Nat Clin Pract Urol 2:502-10 (2005) doi:10.1038/ncpuro0318
